A pathway in Homo sapiens.

Steps of the pathway (the order is not curated; it follows the arrows of the diagram):
1. KE875: Binding of agonist, Ionotropic glutamate receptors -- [Neuroinflammation and glutamatergic signaling]
2. KE875: Binding of agonist, Ionotropic glutamate receptors leads to KE388: Overactivation, NMDARs
3. KE388: Overactivation, NMDARs -- [GABA and glutamate signalling in epileptogenesis]
4. KE388: Overactivation, NMDARs leads to KE389: Increased, Intracellular Calcium overload
5. KE389: Increased, Intracellular Calcium overload leads to KE177: Increase, Mitochondrial dysfunction
6. KE177: Increase, Mitochondrial dysfunction -- [Electron transport chain: OXPHOS system in mitochondria]
7. KE177: Increase, Mitochondrial dysfunction -- [Mitochondrial complex I assembly model OXPHOS system]
8. KE177: Increase, Mitochondrial dysfunction -- [Mitochondrial beta-oxidation]
9. KE177: Increase, Mitochondrial dysfunction -- [Mitochondrial carrier deficiency associated with shuttle disturbances]
10. KE177: Increase, Mitochondrial dysfunction -- [Oxidative phosphorylation]
11. KE177: Increase, Mitochondrial dysfunction -- [TCA cycle (aka Krebs or citric acid cycle)]
12. KE177: Increase, Mitochondrial dysfunction leads to KE55: Increase, Cell injury/death
13. KE55: Increase, Cell injury/death -- [Apoptosis modulation and signaling]
14. KE55: Increase, Cell injury/death -- [Nanomaterial induced apoptosis]
15. KE55: Increase, Cell injury/death -- [Apoptosis]
16. KE55: Increase, Cell injury/death leads to KE352: N/A, Neurodegeneration
17. KE55: Increase, Cell injury/death leads to KE188: Neuroinflammation
18. KE352: N/A, Neurodegeneration -- [Involvement of δ-secretase in neurodegenerative diseases]
19. KE352: N/A, Neurodegeneration leads to KE188: Neuroinflammation
20. KE352: N/A, Neurodegeneration leads to KE618: Decreased, Neuronal network function in adult brain
21. KE188: Neuroinflammation leads to KE352: N/A, Neurodegeneration
22. KE188: Neuroinflammation -- [Neuroinflammation]
23. KE188: Neuroinflammation -- [Neuroinflammation and glutamatergic signaling]
24. KE188: Neuroinflammation -- [Post-COVID neuroinflammation]
25. KE618: Decreased, Neuronal network function in adult brain -- [Neuroinflammation and glutamatergic signaling]
26. KE618: Decreased, Neuronal network function in adult brain leads to KE341: Impairment, Learning and memory

This is the pathway: Ionotropic glutamate receptor agonism causing excitotoxicity and impaired learning and memory
Organism: Homo sapiens. WikiPathways WP5659.
Classified as: brain disease pathway; astrocyte; microglial cell

Molecular Adverse Outcome Pathway for AOP 48, "Binding of agonists to ionotropic glutamate receptors in adult brain causes excitotoxicity that mediates neuronal cell death, contributing to learning and memory impairment.". Key Event nodes and the relationships between them are from AOP-Wiki RDF 97191db (2026-08-01); the green pathway nodes are the molecular pathways mapped to each Key Event and approved in the molAOP Builder (snapshot 2026-08-13).

Linked pathways: Mitochondrial complex I assembly model OXPHOS system; Apoptosis modulation and signaling; Apoptosis; Neuroinflammation and glutamatergic signaling; TCA cycle (aka Krebs or citric acid cycle); Neuroinflammation; Mitochondrial carrier deficiency associated with shuttle disturbances; Nanomaterial induced apoptosis; Involvement of δ-secretase in neurodegenerative diseases; GABA and glutamate signalling in epileptogenesis; Electron transport chain: OXPHOS system in mitochondria; Oxidative phosphorylation; Mitochondrial beta-oxidation; Post-COVID neuroinflammation
Notes on components:
- [Mitochondrial complex I assembly model OXPHOS system]: molAOP Builder mapping: high confidence, responsive connection; assessment relationship=None, basis=None, specificity=None, coverage=None; approved 2026-07-29T17:45:03.200664
- [Apoptosis modulation and signaling]: molAOP Builder mapping: high confidence, responsive connection; assessment relationship=responsive, basis=known, specificity=includes, coverage=keysteps; approved 2026-07-29T16:51:24.932844
- [Apoptosis]: molAOP Builder mapping: high confidence, causative connection; assessment relationship=None, basis=None, specificity=None, coverage=None; approved 2026-03-04T15:40:06.892136
- [Neuroinflammation and glutamatergic signaling]: molAOP Builder mapping: medium confidence, other connection; assessment relationship=bidirectional, basis=likely, specificity=includes, coverage=keysteps; approved 2026-08-11T12:39:10.445157
- [TCA cycle (aka Krebs or citric acid cycle)]: molAOP Builder mapping: medium confidence, undefined connection; assessment relationship=None, basis=None, specificity=None, coverage=None; approved 2026-05-11T18:32:08.534730
- [Neuroinflammation and glutamatergic signaling]: molAOP Builder mapping: medium confidence, causative connection; assessment relationship=causative, basis=known, specificity=includes, coverage=keysteps; approved 2026-08-11T11:48:03.932535
- [Neuroinflammation]: molAOP Builder mapping: high confidence, other connection; assessment relationship=None, basis=None, specificity=None, coverage=None; approved 2026-02-12T10:40:08
- [Mitochondrial carrier deficiency associated with shuttle disturbances]: molAOP Builder mapping: medium confidence, causative connection; assessment relationship=None, basis=None, specificity=None, coverage=None; approved 2026-03-01T12:25:08.715823
- [Nanomaterial induced apoptosis]: molAOP Builder mapping: high confidence, other connection; assessment relationship=None, basis=None, specificity=None, coverage=None; approved 2026-01-13T13:14:59
- [Involvement of δ-secretase in neurodegenerative diseases]: molAOP Builder mapping: medium confidence, other connection; assessment relationship=bidirectional, basis=known, specificity=includes, coverage=minor; approved 2026-08-11T12:42:38.002069
- [GABA and glutamate signalling in epileptogenesis]: molAOP Builder mapping: high confidence, causative connection; assessment relationship=causative, basis=known, specificity=includes, coverage=keysteps; approved 2026-08-13T12:31:54.223415
- [Electron transport chain: OXPHOS system in mitochondria]: molAOP Builder mapping: high confidence, other connection; assessment relationship=bidirectional, basis=known, specificity=includes, coverage=keysteps; approved 2026-07-29T16:51:24.932272
- [Neuroinflammation and glutamatergic signaling]: molAOP Builder mapping: medium confidence, other connection; assessment relationship=bidirectional, basis=likely, specificity=includes, coverage=minor; approved 2026-08-11T11:44:36.620106
- [Oxidative phosphorylation]: molAOP Builder mapping: high confidence, other connection; assessment relationship=None, basis=None, specificity=None, coverage=None; approved 2026-07-23T09:05:45.158003
- [Mitochondrial beta-oxidation]: molAOP Builder mapping: medium confidence, undefined connection; assessment relationship=None, basis=None, specificity=None, coverage=None; approved 2026-05-11T18:35:50.387531
- [Post-COVID neuroinflammation]: molAOP Builder mapping: high confidence, responsive connection; assessment relationship=None, basis=None, specificity=None, coverage=None; approved 2026-02-11T11:29:39
References:
- Martens M et al. (2022) Providing Adverse Outcome Pathways from the AOP-Wiki in a Semantic Web Format to Increase Usability and Accessibility of the Content Appl In Vitro Toxicol. PMID 35388368
- Martens M et al. (2018) Introducing WikiPathways as a Data-Source to Support Adverse Outcome Pathways for Regulatory Risk Assessment of Chemicals and Nanomaterials Front Genet. PMID 30622555